A KEGG ortholog group

[Functional classification]
KEGG Orthology (KO) > Not Included in Pathway or Brite > Unclassified: metabolism > Enzymes with EC numbers

Name of this ortholog: arylacetamide deacetylase-like 3/4
KEGG ortholog K14351
Symbol: AADACL3_4
EC: 3.1.1.-

[Genes in model organisms]
Homo sapiens (human): AADACL3, AADACL4
Mus musculus (house mouse): Aadacl3, Aadacl4fm4, Aadacl4fm5, Aadacl4fm1, Aadacl4, AAdacl4fm3, Aadacl4fm2
Rattus norvegicus (rat): Aadacl4fm1, Aadacl3, Aadacl4, Aadacl4fm3, Aadacl4fm2, Aadacl4fm3l1
Danio rerio (zebrafish): aadacl4
